AKT serine/threonine kinase 1
Class: enzyme
Family: Akt (Protein kinase B, PKB) family
Genes: human AKT1; mouse Akt1; rat Akt1

Ligands:
Approved drug: capivasertib (inhibitor, inhibition; pIC50 7.6; human; PMID 31298542)
Approved drug: capivasertib (inhibitor, inhibition; pIC50 8.5; human; PMID 23394218)
Approved drug: miltefosine (inhibitor, inhibition; pIC50 5.0; human; PMID 23415083)
Akt inhibitor VIII (allosteric modulator, negative; pIC50 7.2; human; PMID 15664853)
BAY1125976 (allosteric modulator, negative; pIC50 8.3; human)
MK-2206 (allosteric modulator, negative; pIC50 8.3; human)
engasertib (allosteric modulator, inhibition, selective; pIC50 6.9; human; PMID 36127435)
miransertib (allosteric modulator, inhibition, selective; pIC50 8.3; human; PMID 27305487)
A-674563 (inhibitor, inhibition; pKd 7.1; human; PMID 22037378)
A-674563 (inhibitor, inhibition; pKi 8.0; human; PMID 15956255)
GSK690693 (inhibitor, inhibition, selective; pIC50 8.7; human; PMID 18800763)
GSK690693 (inhibitor, inhibition, selective; pKd 8.7; human; PMID 22037378)
Hu7691 (inhibitor, inhibition; pIC50 8.4; human; PMID 34375113)
MS15 (inhibitor, inhibition; pIC50 6.1; human; PMID 36197750)
NTQ1062 (inhibitor, inhibition; pIC50 9.4; human; PMID 35679512)
afuresertib (inhibitor, inhibition; pKi 10.1; human; PMID 24978597)
compound 1 [PMID: 20005102] (inhibitor, inhibition; pIC50 9.0; human; PMID 20005102)
compound E22 [PMID: 31298542] (inhibitor, inhibition; pIC50 8.9; human; PMID 31298542)
ipatasertib (inhibitor, inhibition; pIC50 9.0; human; PMID 22934575)
miransertib (inhibitor, inhibition; pIC50 8.9; human; PMID 36197750)
oridonin (inhibitor, inhibition; pIC50 5.1; human; PMID 29695636)
pifusertib (inhibitor, inhibition; pIC50 8.3; human; PMID 24934808)
rizavasertib (inhibitor, inhibition; pKi 9.8; human; PMID 15956255)
rupitasertib (inhibitor, inhibition; pIC50 9.0; human; PMID 27186432)
uprosertib (inhibitor, inhibition; pKi 10.2; human; PMID 24978597)